Petroselinic acid (cpd05275) in ModelSEED biochemistry

formula C18H33O2, charge -1, mass 281.0; SMILES CCCCCCCCCCC/C=C\CCCCC(=O)[O-]; InChIKey CNVZJPUDSLNTQU-SEYXRHQNSA-M

Synonyms: (6Z)-octadec-6-enoate; (6Z)-octadecenoate; (6Z)-petroselinate; (6Z)-Octadecenoic acid; (Z)-6-octadecenoate; 6Z-octadecenoic acid; 6Z-octadecenoate; cis-6-Octadecenoic acid

KEGG C08363; MetaCyc CPD-8477; ChEBI 32375

Formed in:
- H2O + Petroselinoyl-ACPs <=> 2 H+ + Petroselinic acid + ACP (rxn25656, EC 3.1.2.14)
- Petroselinic acid [outside] <=> Petroselinic acid [inside] (rxn29360)
- H2O + NADP + 9-octadecenal => NADPH + 2 H+ + Petroselinic acid (rxn36464, EC 1.2.1.5)
- H2O + NAD + 9-octadecenal => NADH + 2 H+ + Petroselinic acid (rxn36465, EC 1.2.1.5)
- H2O + (6Z)-octadecenamide => NH3 + Petroselinic acid (rxn55377)